MNXR167950: reaction in the MetaNetX namespace

Reaction: (8E,10S)-10-hydroperoxy-octadeca-8-enoate (MNXM101321) + 1-hexadecanoyl-sn-glycero-3-phosphocholine (MNXM1107742) + H(+) (MNXM1) = 1-hexadecanoyl-2-(10-hydroperoxy-8E-octadecenoyl)-sn-glycero-3-phosphocholine (MNXM146801) + H2O (WATER)
Mass and charge balanced.
Compounds:
- (8E,10S)-10-hydroperoxy-octadeca-8-enoate (MNXM101321; chebi:75341), C18H33O4, charge -1, SMILES CCCCCCCC[C@@H](/C=C/CCCCCCC(=O)[O-])OO
- 1-hexadecanoyl-sn-glycero-3-phosphocholine (MNXM1107742; chebi:72998), C24H50NO7P, charge 0, SMILES CCCCCCCCCCCCCCCC(=O)OC[C@@H](O)COP(=O)([O-])OCC[N+](C)(C)C
- H(+) (MNXM1; mnx:PROTON), H, charge 1, SMILES [H+]
- 1-hexadecanoyl-2-(10-hydroperoxy-8E-octadecenoyl)-sn-glycero-3-phosphocholine (MNXM146801; chebi:77749), C42H82NO10P, charge 0, SMILES CCCCCCCCCCCCCCCC(=O)OC[C@H](COP(=O)([O-])OCC[N+](C)(C)C)OC(=O)CCCCCC/C=C/C(CCCCCCCC)OO
- H2O (WATER; mnx:WATER), H2O, charge 0, SMILES [H]O[H]

The same reaction in each source database:
- Rhea 41155: 1-hexadecanoyl-2-(10-hydroperoxy-8E-octadecenoyl)-sn-glycero-3-phosphocholine + H2O = 10-hydroperoxy-(8E)-octadecenoate + 1-hexadecanoyl-sn-glycero-3-phosphocholine + H(+)
